Organism: Homo sapiens

Regulation collected from pathway and interaction resources:
- EPO (Erythropoietin) acts on [this gene product] [connectomeDB2020; PMID 28769759]
- FOXP3 (Forkhead box protein P3) regulates transcription of [this gene product] [HTRIdb; PMID 20554955]
- hsa-miR-24-3p targets the mRNA of [this gene product] [miRTarBase; PMID 36814556]
- hsa-miR-613 targets the mRNA of [this gene product] [miRTarBase; PMID 32266320]
- Binding partners, no direction known: [this gene product] [HuRI, IntAct; PMID 25416956, 32296183]; LGALS14 [HuRI, IntAct; PMID 25416956, 32296183]; VPS25 [HuRI, IntAct; PMID 25416956, 29892012, 32296183]

Intercellular roles and location: cell surface, intracellular, ligand, receptor, secreted

Target: CRLF3
Identifier: Q8IUI8
Protein name: Cytokine receptor-like factor 3